Utrophin (UTRN, UniProt P46939)

Organism: Homo sapiens

Function:
May play a role in anchoring the cytoskeleton to the plasma membrane.

Regulation:
Integrin activates (+) Utrophin